EC 1.5.1.2: pyrroline-5-carboxylate reductase (BRENDA) (part 2 of 3)
Reaction: L-proline + NAD(P)+ = 1-pyrroline-5-carboxylate + NAD(P)H + H+

Lewis, M.L.; Martin, S.L.; Rowe, C.J.; Sutherland, J.D.; Wilson, E.J.; Wright, M.C. Reduction of DELTA1-pyrroline-2-carboxylic acid to proline in Escherichia coli: lack of involvement of glutamate dehydrogenase and DELTA1-pyrroline-5-carboxylate reductase (1993), Bioorg. Med. Chem. Lett., 3, 1197-1202.
Organisms: Escherichia coli
Substrates and products: 1-pyrroline-5-carboxylate + NAD(P)H + H+ => L-proline + NAD(P)+
Specific activity: 2550 µmol/min/mg

Murahama, M.; Yoshida, T.; Hayashi, F.; Ichino, T.; Sanada, Y.; Wada, K. Purification and characterization of DELTA1-pyrroline-5-carboxylate reductase isoenzymes, indicating differential distribution in spinach (Spinacia oleracea L.) leaves (2001), Plant Cell Physiol., 42, 742-750.
Organisms: Spinacia oleracea
Protein: spinach
Cofactors: NADH (preferentially); NADPH
Inhibitors (-): ATP; Mg2+
Source tissue: leaf
Subunits: polymer (10-12 * 28500)
Molecular weight: 28500 Da (10-12 * 28500); 310000 Da
Purification: 2 isoenzymes

Haslett, M.R.; Pink, D.; Walters, B.; Brosnan, M.E. Assay and subcellular localization of pyrroline-5-carboxylate dehydrogenase in rat liver (2004), Biochim. Biophys. Acta, 1675, 81-86.
Organisms: Rattus norvegicus
Substrates and products: L-Pro + NAD+ -> 1-pyrroline-5-carboxylate + NADH; L-Pro + NADP+ -> 1-pyrroline-5-carboxylate + NADPH
Cofactors: NAD+; NADP+
Specific activity: assay method
Localisation: mitochondrial matrix
Source tissue: liver
Names used: P5CDH; proline oxidase

Kamiya, A.; Inoue, Y.; Kodama, T.; Gonzalez, F.J. Hepatocyte nuclear factors 1alpha and 4alpha control expression of proline oxidase in adult liver (2004), FEBS Lett., 578, 63-68.
Organisms: Mus musculus
Natural substrates and products: L-proline + NAD(P)+ -> 1-pyrroline-5-carboxylate + NAD(P)H + H+ (first step in proline metabolism the hepatocyte nuclear factors HNF4alpha and HNF1alpüha regulate proline metabolism in adult liver)
Cofactors: NAD(P)H
Source tissue: liver
Names used: PO; proline oxidase

Maxwell, S.A.; Rivera, A. Proline oxidase induces apoptosis in tumor cells, and its expression is frequently absent or reduced in renal carcinomas (2003), J. Biol. Chem., 278, 9784-9789.
Organisms: Homo sapiens
Natural substrates and products: L-Pro + NAD(P)+ -> 1-pyrroline-5-carboxylate + NAD(P)H (the enzyme plays a role as a downstream effector in p53-mediated apoptosis of renal carcinoma cells)
Cofactors: NAD(P)+
Source tissue: RCC 786-O cell
Names used: proline oxidase

Liu, Y.; Borchert, G.L.; Donald, S.P.; Surazynski, A.; Hu, C.A.; Weydert, C.J.; Oberley, L.W.; Phang, J.M. MnSOD inhibits proline oxidase-induced apoptosis in colorectal cancer cells (2005), Carcinogenesis, 26, 1335-1342.
Organisms: Homo sapiens
Natural substrates and products: L-proline + NAD(P)+ <=> 1-pyrroline-5-carboxylate + NAD(P)H + H+
Cofactors: NAD(P)H
Localisation: mitochondrial inner membrane
Source tissue: DLD-1 cell (DLD-1 colorectal cancer cell)
Application: medicine (overexpression of proline oxidase causes apoptotic cell death in a variety of cancer cells)
Names used: POX; proline oxidase; pyrroline-5-carboxylate reductase

Rivera, A.; Maxwell, S.A. The p53-induced gene-6 (proline oxidase) mediates apoptosis through a calcineurin-dependent pathway (2005), J. Biol. Chem., 280, 29346-29354.
Organisms: Homo sapiens
Natural substrates and products: L-proline + NAD(P)+ <=> 1-pyrroline-5-carboxylate + NAD(P)H + H+
Cofactors: NAD(P)H
Source tissue: DLD-1 cell (colon adenocarcinoma cell); non-small cell lung cancer cell (H1299); ovary cell line (TOV-21G)
Cloning: proline oxidase cDNA is cloned into the pAdtrack vector, it is used to generate a recombinant adenovirus for transfection
Application: medicine (mediating apoptosis in tumor cells)
Names used: POX; proline oxidase; pyrroline-5-carboxylate reductase

Pandhare, J.; Cooper, S.K.; Phang, J.M. Proline oxidase, a proapoptotic gene, is induced by troglitazone: evidence for both peroxisome proliferator-activated receptor gamma-dependent and -independent mechanisms (2006), J. Biol. Chem., 281, 2044-2052.
Organisms: Homo sapiens
Natural substrates and products: L-proline + NAD(P)+ <=> 1-pyrroline-5-carboxylate + NAD(P)H + H+
Cofactors: NAD(P)H
Activators (+): P53 (POX is a p53-induced gene); troglitazone (is found to activate the POX promoter in colon cancer cells)
Localisation: mitochondrial inner membrane
Source tissue: HCC-2998 cell; HCT-116 cell; HCT-15 cell; HEK-293 cell; HT-29 cell; KM-12 cell; LoVo cell; RKO cell; SW-620 cell
pH optimum: 7.2 (activity assay)
Temperature optimum: 37 °C (activity assay)
Cloning: a proline oxidase antisense vector is constructed by amplifying a part of the proline oxidase cDNA and cloning it in the mammalian expression vector pCI
Application: medicine (proline oxidase can mediate apoptosis through generation of reactive oxygen species)
Names used: POX; proline oxidase; pyrroline-5-carboxylate reductase

Nocek, B.; Chang, C.; Li, H.; Lezondra, L.; Holzle, D.; Collart, F.; Joachimiak, A. Crystal structures of delta1-pyrroline-5-carboxylate reductase from human pathogens Neisseria meningitides and Streptococcus pyogenes (2005), J. Mol. Biol., 354, 91-106.
Organisms: Neisseria meningitidis, Streptococcus pyogenes
Natural substrates and products: L-proline + NADP+ <=> 1-pyrroline-5-carboxylate + NADPH + H+ [Neisseria meningitidis, Streptococcus pyogenes]
Cofactors: NADPH [Neisseria meningitidis, Streptococcus pyogenes]
Inhibitors (-): L-proline (L-proline inhibits the inverse reaction at a concentration of 10-20 mM) [Neisseria meningitidis, Streptococcus pyogenes]
Subunits: decamer [Streptococcus pyogenes]; dimer [Neisseria meningitidis]
Molecular weight: 58800 Da (estimated by gel fitration) [Neisseria meningitidis]; 284600 Da (estimated by gel fitration) [Streptococcus pyogenes]
pH optimum: 8 (activity assay) [Neisseria meningitidis, Streptococcus pyogenes]
Temperature optimum: 22 °C (activity assay) [Neisseria meningitidis, Streptococcus pyogenes]
Crystal structure: crystal structure is determined at 2.0 A resolution, in complex with NADP+ at 2.1 A resolution [Neisseria meningitidis]; crystal structure is determined at 2.15 A resolution in complex with NADP+, and at 2.20 A in complex with L-proline [Streptococcus pyogenes]
Cloning: cloned into a pMCSG7 vector, generating an expression clone of a fusion protein with an N-terminal His6-tag and a TEV protease recognition site for expression in Escherichia coli [Neisseria meningitidis, Streptococcus pyogenes]
Purification: using a HiTrap Ni-NTA column [Neisseria meningitidis, Streptococcus pyogenes]
Names used: DELTA1-pyrroline-5-carboxylate reductase [Neisseria meningitidis, Streptococcus pyogenes]; P5CR [Neisseria meningitidis, Streptococcus pyogenes]; pyrroline-5-carboxylate reductase [Neisseria meningitidis, Streptococcus pyogenes]

Meng, Z.; Lou, Z.; Liu, Z.; Li, M.; Zhao, X.; Bartlam, M.; Rao, Z. Crystal structure of human pyrroline-5-carboxylate reductase (2006), J. Mol. Biol., 359, 1364-1377.
Organisms: Homo sapiens
Natural substrates and products: L-proline + NAD(P)+ <=> 1-pyrroline-5-carboxylate + NAD(P)H + H+
Cofactors: NAD+; NADH; NADP+; NADPH
Inhibitors (-): proline (competitive inhibitor of P5CR NAD(P)H-dependent thioproline dehydrogenase activity); stearoyl-CoA (competitive inhibitor of P5CR NAD(P)H-dependent thioproline dehydrogenase activity)
KM: 0.151 mM for NAD+ (wild type enzyme, 1 mM fixed thioproline, thioproline dehydrogenase activity assay); 0.235 mM for NAD+ (E221A mutant, 1 mM fixed thioproline, thioproline dehydrogenase activity assay); 0.48 mM for NADP+ (E221A mutant, 1 mM fixed thioproline, thioproline dehydrogenase activity assay); 0.73 mM for NADP+ (E221A mutant, fixed 1 mM NADP+); 1.26 mM for NADP+ (wild type enzyme, fixed 1 mM NADP+); 3.06 mM for NADP+ (wild type enzyme, 1 mM fixed thioproline, thioproline dehydrogenase activity assay)
kcat: 13 s-1 for NADP+ (E221A mutant, fixed 1 mM NADP+); 55 s-1 for NADP+ (wild type enzyme, fixed 1 mM NADP+)
Variants: E221A (affinity for substrates is increased); E221G (insoluble protein); N-truncation results in an insoluble protein, C-truncation does not alter the activity
Subunits: decamer (five homodimer subunits)
pH optimum: 9 (activity assay); 10 (L-proline dehydrogenase activity assay)
Temperature optimum: 25 °C (activity assay)
Crystal structure: 2.8 A resolution structure of the pyrroline-5-carboxylate reductase apo enzyme, and its ternary complex with NADPH and substrate analog at 3.1 A
Cloning: cloned into the pET28a+ vector with a His6 tag at the N-terminus for expression in the Escherichia coli strain B834DE3
Purification: using a Ni-NTA agarose, a Superdex200 and a Resource Q column
Renaturation: refolding after treatment with urea
Names used: P5CR; pyrroline-5-carboxylate reductase

Liu, Y.; Borchert, G.L.; Surazynski, A.; Hu, C.A.; Phang, J.M. Proline oxidase activates both intrinsic and extrinsic pathways for apoptosis: the role of ROS/superoxides, NFAT and MEK/ERK signaling (2006), Oncogene, 25, 5640-5647.
Organisms: Homo sapiens
Natural substrates and products: L-proline + NAD(P)+ <=> 1-pyrroline-5-carboxylate + NAD(P)H + H+
Cofactors: NAD(P)H
Localisation: mitochondrial inner membrane
Source tissue: DLD-1 cell (colorectal cancer cell, DLD-1 Tet-Off POX cells are generated for controlled expression of proline oxidase)
Names used: POX; proline oxidase

Yang, Y.; Xu, S.; Zhang, M.; Jin, R.; Zhang, L.; Bao, J.; Wang, H. Purification and characterization of a functionally active Mycobacterium tuberculosis pyrroline-5-carboxylate reductase (2006), Protein Expr. Purif., 45, 241-248.
Organisms: Mycobacterium tuberculosis
Natural substrates and products: 1-pyrroline-5-carboxylate + NADPH + H+ <=> L-proline + NADP+
Substrates and products: 1-pyrroline-5-carboxylate + NADH + H+ <=> L-proline + NAD+; 1-pyrroline-5-carboxylate + NADPH + H+ <=> L-proline + NADP+ (activity assay, forward reaction)
Cofactors: NADPH
Metals and ions: Mg2+ (activity is significantly increased in the forward reaction, optimal concentration of the cation is about 50-100 microM); Mn2+ (activity is significantly increased in the forward reaction, optimal concentration of the cation is about 50-100 microM)
Inhibitors (-): deoxycholate; H2O2; methanol; SDS
KM: 0.04 mM for 1-pyrroline-5-carboxylate (cofactor NADH); 0.047 mM for 1-pyrroline-5-carboxylate (cofactor NADPH); 0.057 mM for NADH; 0.059 mM for NADPH; 0.093 mM for NADP+; 0.12 mM for L-proline
kcat: 0.00983 s-1 for 1-pyrroline-5-carboxylate (cofactor NADPH); 137.9 s-1 for NADP+; 212.8 s-1 for L-proline; 310.2 s-1 for NADH; 321.6 s-1 for NADPH; 387.3 s-1 for 1-pyrroline-5-carboxylate (cofactor NADH); 451.7 s-1 for 1-pyrroline-5-carboxylate (cofactor NADPH); 4000 s-1 for NADPH; 4170 s-1 for NADH
Specific activity: 0.9 µmol/min/mg (purification step supernatant, reverse reaction); 1.7 µmol/min/mg (purification step supernatant, forward reaction); 30 µmol/min/mg (purification step Ni-NTA column, reverse reaction); 57 µmol/min/mg (purification step Ni-NTA column, forward reaction)
Subunits: decamer (10*32000-35600, estimated by SDS-PAGE, confirmed by spectrometric analysis)
Molecular weight: 32000 Da (after enterokinase treatment, estimated by SDS-PAGE); 365000 Da (decamer, analysis of nondegenerated protein by native gel electrophoresis)
pH optimum: 7.5 (activity assay, forward reaction); 10.3 (activity assay, reverse reaction)
Temperature optimum: 37 °C (activity assay, forward and reverse reaction)
Temperature range: 40-50 °C
Thermal stability: 60 °C (half life of the His-tagged protein is about 20 min); 70 °C (His-tagged protein is rapidly inactivated)
Cloning: into the pET30a vector for expression in Escherichia coli BL21DE3
Purification: by Ni-NTA His-binding resin affinity chromatography, the N-terminal fusion partner is cleaved by enterokinase
Application: medicine (pyrroline-5-carboxylate reductase is related to virulence of Mycobacterium tuberculosis)
Names used: P5CR; pyrroline-5-carboxylate reductase

Meng, Z.; Lou, Z.; Liu, Z.; Hui, D.; Bartlam, M.; Rao, Z. Purification, characterization, and crystallization of human pyrroline-5-carboxylate reductase (2006), Protein Expr. Purif., 49, 83-87.
Organisms: Homo sapiens
Protein: PYCR1 (P32322)
Natural substrates and products: 1-pyrroline-5-carboxylate + NADPH + H+ <=> L-proline + NADP+
Substrates and products: 3,4-dehydro-L-proline + NAD+ -> ? (activity assay)
Cofactors: NADH; NADPH
Metals and ions: Mg2+
Inhibitors (-): proline (0.1 mM)
KM: 0.141 mM for 3,4-dehydro-L-proline
kcat: 10 s-1 for 3,4-dehydro-L-proline
Specific activity: 1.6 µmol/min/mg (purification step: soluble cell fraction); 14 µmol/min/mg (purification step: Ni-NTA agarose); 14 µmol/min/mg (purification step: Resource Q); 21 µmol/min/mg (purification step: ammonium sulfate precipitation); 32 µmol/min/mg (purification step: Superdex 200)
Source tissue: hepatoma cell line (full-length sequence is amplified from a hepatoma cell line cDNA library)
Subunits: decamer
Molecular weight: 370000 Da (decamer, estimated by gel filtration and SDS-PAGE)
pH optimum: 9 (activity assay)
Temperature optimum: 25 °C (activity assay is performed at room temperature)
Thermal stability: 90 °C (irreversible loss of activity at 90°C for 5 min)
Storage: -80°C, 20 mM Caps, pH 9.4, 0.5 M NaCl, 6 months
Crystal structure: the protein is crystallized by the hanging-drop vapor-diffusion method at 37°C and diffraction data are obtained to a resolution of 2.8 A
Cloning: into a pET28a+ vector coding for a N-terminal His-tag for expression in Escherichia coli BL21DE3
Purification: usung a Ni-NTA agarose, a Superdex-200 10/300 and a Resource Q column
Names used: P5CR; pyrroline-5-carboxylate reductase

Veeranagamallaiah, G.; Chandraobulreddy, P.; Jyothsnakumari, G.; Sudhakar, C. Glutamine synthetase expression and pyrroline-5-carboxylate reductase activity influence proline accumulation in two cultivars of foxtail millet (Setaria italica L.) with differential salt sensitivity (2007), Environ. Exp. Bot., 60, 239-244.
Organisms: Setaria italica
Protein: foxtail millet, cultivar Prasad and cultivar Lepakshi
Substrates and products: 1-pyrroline-5-carboxylate + NADH + H+ -> L-proline + NAD+
Cofactors: NADH
Activators (+): NaCl (a significant increase in the P5C reductase activity is observed with increasing severity of NaCl stress (0-200 mM))
Source tissue: seedling
Names used: P5C reductase

Phang, J.M.; Pandhare, J.; Zabirnyk, O.; Liu, Y. PPARgamma and proline oxidase in cancer (2008), PPAR Res., 2008, 542694.
Organisms: Homo sapiens
Substrates and products: 1-pyrroline-5-carboxylate + NAD(P)H + H+ => L-proline + NAD(P)+
Cofactors: NAD(P)H
Localisation: cytosol
Names used: P5C reductase; pyrroline-5-carboxylate dehydrogenase

Guernsey, D.L.; Jiang, H.; Evans, S.C.; Ferguson, M.; Matsuoka, M.; Nightingale, M.; Rideout, A.L.; Provost, S.; Bedard, K.; Orr, A.; Dube, M.P.; Ludman, M.; Samuels, M.E. Mutation in pyrroline-5-carboxylate reductase 1 gene in families with cutis laxa type 2 (2009), Am. J. Hum. Genet., 85, 120-129.
Organisms: Homo sapiens
Protein: PYCR1 (P32322) (patients with cutis laxia type 2)
Variants: identification of a single homozygous region near the telomere of chromosome 17 in a cohort of patients with cutis laxa type 2. The single nucleotide change leads to a missense mutation adjacent to a slice junction in the gene encoding pyrroline-5-carboxylate reductase 1 which results in exon skipping and leads to deletion of reductase functional domain-coding region and an obligatory downstream frameshift
Application: medicine (identification of a single homozygous region near the telomere of chromosome 17 in a cohort of patients with cutis laxa type 2. The single nucleotide change leads to a missense mutation adjacent to a slice junction in the gene encoding pyrroline-5-carboxylate reductase 1 which results in exon skipping and leads to deletion of reductase functional domain-coding region and an obligatory downstream frameshift)

Meng, Z.; Liu, Z.; Lou, Z.; Gong, X.; Cao, Y.; Bartlam, M.; Zhang, K.; Rao, Z. Purification, characterization and crystallization of pyrroline-5-carboxylate reductase from the hyperthermophilic archeon Sulfolobus Solfataricus (2009), Protein Expr. Purif., 64, 125-130.
Organisms: Saccharolobus solfataricus, Saccharolobus solfataricus P2
Protein: proC (Q97ZT3) [Saccharolobus solfataricus, Saccharolobus solfataricus P2]
Substrates and products: 1-pyrroline-5-carboxylate + NAD(P)H <=> L-proline + NAD(P)+ [Saccharolobus solfataricus, Saccharolobus solfataricus P2]; L-proline + NAD(P)+ <=> 1-pyrroline-5-carboxylate + NAD(P)H [Saccharolobus solfataricus, Saccharolobus solfataricus P2]; L-thioproline + NAD(P)+ <=> 1-pyrroline-3-thio-5-carboxylate + NAD(P)H [Saccharolobus solfataricus, Saccharolobus solfataricus P2]
Cofactors: NAD+ (2fold preference for NADP+ with apparent KM 0.172 mM over NAD+ with apparent KM 0.3896 mM) [Saccharolobus solfataricus]; NADH [Saccharolobus solfataricus]; NADP+ (2fold preference for NADP+ with apparent KM 0.172 mM over NAD+ with apparent KM 0.3896 mM) [Saccharolobus solfataricus]; NADPH [Saccharolobus solfataricus]
Localisation: soluble [Saccharolobus solfataricus]
Subunits: multimer (x * 30000, SDS-PAGE. Enzyme self-associates to form large multimeric complexes. The most stable multimeric configuration is a decamer, which can further self-associate to form higher order complexes) [Saccharolobus solfataricus]
Molecular weight: 30000 Da (x * 30000, SDS-PAGE. Enzyme self-associates to form large multimeric complexes. The most stable multimeric configuration is a decamer, which can further self-associate to form higher order complexes) [Saccharolobus solfataricus]; 320000 Da (gel filtration) [Saccharolobus solfataricus]
pH optimum: 7 (reaction rate at pH 9.0 is nearly 3fold higher than at pH 7.0) [Saccharolobus solfataricus]; 9 (reaction rate is nearly 3fold higher than at pH 7.0) [Saccharolobus solfataricus]
Thermal stability: 70 °C (stable for at least 30 min) [Saccharolobus solfataricus]; 80 °C (half-life 30 min) [Saccharolobus solfataricus]
Crystal structure: diffraction to 3.5 A resolution [Saccharolobus solfataricus]
Purification: recombinant enzyme [Saccharolobus solfataricus]

Fonknechten, N.; Perret, A.; Perchat, N.; Tricot, S.; Lechaplais, C.; Vallenet, D.; Vergne, C.; Zaparucha, A.; Le Paslier, D.; Weissenbach, J.; Salanoubat, M. A conserved gene cluster rules anaerobic oxidative degradation of L-ornithine (2009), J. Bacteriol., 191, 3162-3167.
Organisms: Acetoanaerobium sticklandii
Protein: O87725
Natural substrates and products: DELTA1-pyrroline-5-carboxylate + NADH + H+ <=> L-proline + NAD+
Function: metabolism (catalyzes step 7 in the ornithine fermentation pathway)
Names used: pyrroline-5-carboxylate reductase

Zabirnyk, O.; Liu, W.; Khalil, S.; Sharma, A.; Phang, J.M. Oxidized low-density lipoproteins upregulate proline oxidase to initiate ROS-dependent autophagy (2010), Carcinogenesis, 31, 446-454.
Organisms: Homo sapiens
Function: physiological function (treatment with oxidized low-density lipoproteins decreases the cell number per field and causes the cells to round up. Knock-down of proline oxidase via small interfering RNA further reduces viability of cancer cells treated with oxidized low-density lipoproteins, decreases oxidized low-density lipoproteins-associated reactive oxygen species generation, decreases autophagy measured via beclin-1 protein level and light-chain 3 protein-I into LC3-II conversion. Single proline oxidase overexpression is sufficient to activate autophagy. It leads to autophagosomes accumulation and increases conversion of LC3-I into LC3-II.Beclin-1 gene expression is directly dependent on proline oxidase catalytic activity, namely the generation of prloine-oxidase-dependent superoxide)
Expression: up-regulated (oxidized low-density lipoproteins upregulate proline oxidase through nuclear receptor peroxisome proliferator-activated receptor gamma)
Source tissue: A-549 cell; HeLa cell; HT-29 cell; MCF-7 cell; OVCAR-3 cell; OVCAR-5 cell; PC-3 cell

Liu, W.; Zabirnyk, O.; Wang, H.; Shiao, Y.H.; Nickerson, M.L.; Khalil, S.; Anderson, L.M.; Perantoni, A.O.; Phang, J.M. miR-23b targets proline oxidase, a novel tumor suppressor protein in renal cancer (2010), Oncogene, 29, 4914-4924.
Organisms: Homo sapiens
Expression: down-regulated (upregulated micro-RNA miR-23b* in renal cancer is an important regulator of POX. Ectopic overexpression of miR-23b* in normal renal cells results in striking downregulation of POX, whereas POX expression increases markedly when endogenous miR-23b* is knocked down by its antagomirs in renal cancer cells)
Source tissue: HBEpC cell; RCC 786-O cell; renal cancer cell; renal cell carcinoma cell; TK-10 cell; UO-31 cell
Application: medicine (micro-RNA miR-23b*, by targeting POX, may function as an oncogene. Pairs of human renal carcinoma and normal tissues show a negative correlation between miR-23b* and POX protein expression, providing its clinical corroboration. Ectopic overexpression of miR-23b* in normal renal cells results in striking downregulation of POX, whereas POX expression increases markedly when endogenous miR-23b* is knocked down by its antagomirs in renal cancer cells)

Forlani, G.; Petrollino, D.; Fusetti, M.; Romanini, L.; Nocek, B.; Joachimiak, A.; Berlicki, L.; Kafarski, P. DELTA1-pyrroline-5-carboxylate reductase as a new target for therapeutics: inhibition of the enzyme from Streptococcus pyogenes and effects in vivo (2012), Amino Acids, 42, 2283-2291.
Organisms: Streptococcus pyogenes, Streptococcus pyogenes ATCC 19615
Natural substrates and products: 1-pyrroline-5-carboxylate + NAD(P)H + H+ -> L-proline + NAD(P)+ [Streptococcus pyogenes, Streptococcus pyogenes ATCC 19615]
Substrates and products: 1-pyrroline-5-carboxylate + NADH + H+ -> L-proline + NAD+ [Streptococcus pyogenes, Streptococcus pyogenes ATCC 19615]
Cofactors: NADH [Streptococcus pyogenes]; NADPH [Streptococcus pyogenes]
Inhibitors (-): ([[3,5-bis(trifluoromethyl)phenyl]amino]methanediyl)bis(phosphonic acid) (71.2% inhibition at 0.2 mM) [Streptococcus pyogenes]; [[(2,3-dichlorophenyl)amino]methanediyl]bis(phosphonic acid) (95.4% inhibition at 0.2 mM) [Streptococcus pyogenes]; [[(2,4-dichlorophenyl)amino]methanediyl]bis(phosphonic acid) (52% inhibition at 0.2 mM) [Streptococcus pyogenes]; [[(2,5-dichlorophenyl)amino]methanediyl]bis(phosphonic acid) (63.9% inhibition at 0.2 mM) [Streptococcus pyogenes]; [[(2,6-dichlorophenyl)amino]methanediyl]bis(phosphonic acid) (96.2% inhibition at 0.2 mM) [Streptococcus pyogenes]; [[(3,4-dichlorophenyl)amino]methanediyl]bis(phosphonic acid) (92.5% inhibition at 0.2 mM) [Streptococcus pyogenes]; [[(3,5-dibromophenyl)amino]methanediyl]bis(phosphonic acid) (98.4% inhibition at 0.2 mM) [Streptococcus pyogenes]; [[(3,5-dichlorophenyl)amino]methanediyl]bis(phosphonic acid) (91.1% inhibition at 0.2 mM) [Streptococcus pyogenes]; [[(3,5-dimethylphenyl)amino]methanediyl]bis(phosphonic acid) (70.5% inhibition at 0.2 mM) [Streptococcus pyogenes]; [[(3-chlorophenyl)amino]methanediyl]bis(phosphonic acid) (71.2% inhibition at 0.2 mM) [Streptococcus pyogenes]; [[(4-benzylphenyl)amino]methanediyl]bis(phosphonic acid) (94.5% inhibition at 0.2 mM) [Streptococcus pyogenes]; [[(4-chlorophenyl)amino]methanediyl]bis(phosphonic acid) (61.5% inhibition at 0.2 mM) [Streptococcus pyogenes]
IC50: 0.00022 mM for [[(3,5-dichlorophenyl)amino]methanediyl]bis(phosphonic acid) (pH 7.5-8.0, at 37°C) [Streptococcus pyogenes]; 0.00022 mM for [[(3,5-dibromophenyl)amino]methanediyl]bis(phosphonic acid) (pH 7.5-8.0, at 37°C) [Streptococcus pyogenes]; 0.00039 mM for [[(3,4-dichlorophenyl)amino]methanediyl]bis(phosphonic acid) (pH 7.5-8.0, at 37°C) [Streptococcus pyogenes]; 0.00041 mM for [[(4-benzylphenyl)amino]methanediyl]bis(phosphonic acid) (pH 7.5-8.0, at 37°C) [Streptococcus pyogenes]; 0.00078 mM for ([[3,5-bis(trifluoromethyl)phenyl]amino]methanediyl)bis(phosphonic acid) (pH 7.5-8.0, at 37°C) [Streptococcus pyogenes]; 0.00087 mM for [[(2,3-dichlorophenyl)amino]methanediyl]bis(phosphonic acid) (pH 7.5-8.0, at 37°C) [Streptococcus pyogenes]; 0.00088 mM for [[(2,6-dichlorophenyl)amino]methanediyl]bis(phosphonic acid) (pH 7.5-8.0, at 37°C) [Streptococcus pyogenes]; 0.0009 mM for [[(3-chlorophenyl)amino]methanediyl]bis(phosphonic acid) (pH 7.5-8.0, at 37°C) [Streptococcus pyogenes]; 0.0014 mM for [[(4-chlorophenyl)amino]methanediyl]bis(phosphonic acid) (pH 7.5-8.0, at 37°C) [Streptococcus pyogenes]; 0.0027 mM for [[(2,5-dichlorophenyl)amino]methanediyl]bis(phosphonic acid) (pH 7.5-8.0, at 37°C) [Streptococcus pyogenes]; 0.012 mM for [[(2,4-dichlorophenyl)amino]methanediyl]bis(phosphonic acid) (pH 7.5-8.0, at 37°C) [Streptococcus pyogenes]; 0.0256 mM for [[(3,5-dimethylphenyl)amino]methanediyl]bis(phosphonic acid) (pH 7.5-8.0, at 37°C) [Streptococcus pyogenes]
Purification: nickel affinity gel column chromatography [Streptococcus pyogenes]
Names used: DELTA1-pyrroline-5-carboxylate reductase [Streptococcus pyogenes]; P5C reductase [Streptococcus pyogenes]

Petrollino, D.; Forlani, G. Coenzyme preference of Streptococcus pyogenes delta1-pyrroline-5-carboxylate reductase: evidence supporting NADPH as the physiological electron donor (2012), Amino Acids, 43, 493-497.
Organisms: Streptococcus pyogenes
Substrates and products: 1-pyrroline-5-carboxylate + NADH + H+ -> L-proline + NAD+; 1-pyrroline-5-carboxylate + NADPH + H+ -> L-proline + NADP+
Cofactors: NADH (with NADH the activity is markedly inhibited by physiological levels of NADP+, so NADH cannot serve as electron donor in vivo); NADPH
Inhibitors (-): EDTA; not inhibited by NADPH; NADH (slight inhibition with 25% reduction of the catalytic rate at 200 mM)
IC50: 29 mM for EDTA (at pH 7.5 and 37°C)
KM: 0.012 mM for NADPH (apparent value, at pH 7.5 and 37°C); 0.176 mM for NADH (apparent value, at pH 7.5 and 37°C); 0.184 mM for 1-pyrroline-5-carboxylate (apparent value, with NADPH as cosubstrate, at pH 7.5 and 37°C); 0.349 mM for 1-pyrroline-5-carboxylate (apparent value, with NADH as cosubstrate, at pH 7.5 and 37°C)
kcat: 340 s-1 for NADPH (at pH 7.5 and 37°C); 620 s-1 for NADH (at pH 7.5 and 37°C)
pH optimum: 7.2-7.8
Cloning: expressed in Escherichia coli BL21(DE3) pLysS cells
Names used: DELTA1-pyrroline-5-carboxylate reductase; P5CR

Forlani, G.; Berlicki, L.; Duo, M.; Dziedziola, G.; Giberti, S.; Bertazzini, M.; Kafarski, P. Synthesis and evaluation of effective inhibitors of plant delta1-pyrroline-5-carboxylate reductase (2013), J. Agric. Food Chem., 61, 6792-6798.
Organisms: Arabidopsis thaliana
Substrates and products: 1-pyrroline-5-carboxylate + NADH + H+ -> L-proline + NAD+
Cofactors: NADH; NADPH
Inhibitors (-): 2,3-dichlorophenylhydroxymethylenebisphosphonic acid; 2-(2,3-dichlorophenyl)-1-hydroxyethylidenebisphosphonic acid; 2-(2,3-dichlorophenylamino)ethylidenebisphosphonic acid; 2-(2,6-dichlorophenyl)-1-hydroxyethylidenebisphosphonic acid; 2-(2,6-dichlorophenylamino)ethylidenebisphosphonic acid; 2-(3,5-di(trifluoromethyl)phenylamino)ethylidenebisphosphonic acid; 2-(3,5-dichlorophenylamino)ethylidenebisphosphonic acid; 2-(3,5-dimethylphenyl)-1-hydroxyethylidenebisphosphonic acid; 2-(3,5-dimethylphenylamino)ethylidenebisphosphonic acid; 2-(4-benzylphenylamino)ethylidenebisphosphonic acid; 2-(4-chlorophenyl)-1-hydroxyethylidenebisphosphonic acid; 3,5-di(trifluoromethyl)phenylaminomethylenebisphosphonic acid; 3,5-dibromophenylaminomethylenebisphosphonic acid; 3,5-difluorophenylaminomethylenebisphosphonic acid; 3,5-dimethylphenylhydroxymethylenebisphosphonic acid; 3-carbamoylphenylaminomethylenebisphosphonic acid; 3-chlorophenylaminomethylenebisphosphonic acid; 4-benzylphenylaminomethylenebisphosphonic acid; 4-benzylphenylhydroxymethylenebisphosphonic acid; 5,6,7,8-tetrahydro-2-naphthylaminomethylenebisphosphonic acid; indan-5-ylaminomethylenebisphosphonic acid; [[(2,3-dichlorophenyl)amino]methanediyl]bis(phosphonic acid); [[(2,6-dichlorophenyl)amino]methanediyl]bis(phosphonic acid); [[(3,5-dichlorophenyl)amino]methanediyl]bis(phosphonic acid); [[(3,5-dimethylphenyl)amino]methanediyl]bis(phosphonic acid); [[(4-chlorophenyl)amino]methanediyl]bis(phosphonic acid)
IC50: 0.054 mM for 3,5-dibromophenylaminomethylenebisphosphonic acid (in 100 mM HEPES-KOH buffer, pH 7.75, at 35°C); 0.082 mM for 2-(3,5-dichlorophenylamino)ethylidenebisphosphonic acid (in 100 mM HEPES-KOH buffer, pH 7.75, at 35°C); 0.134 mM for [[(3,5-dichlorophenyl)amino]methanediyl]bis(phosphonic acid) (in 100 mM HEPES-KOH buffer, pH 7.75, at 35°C); 0.325 mM for 4-benzylphenylhydroxymethylenebisphosphonic acid (in 100 mM HEPES-KOH buffer, pH 7.75, at 35°C); 0.335 mM for [[(2,3-dichlorophenyl)amino]methanediyl]bis(phosphonic acid) (in 100 mM HEPES-KOH buffer, pH 7.75, at 35°C); 0.386 mM for 2-(3,5-dimethylphenylamino)ethylidenebisphosphonic acid (in 100 mM HEPES-KOH buffer, pH 7.75, at 35°C); 0.413 mM for 3,5-di(trifluoromethyl)phenylaminomethylenebisphosphonic acid (in 100 mM HEPES-KOH buffer, pH 7.75, at 35°C); 0.431 mM for 2-(2,3-dichlorophenylamino)ethylidenebisphosphonic acid (in 100 mM HEPES-KOH buffer, pH 7.75, at 35°C); 0.45 mM for [[(2,6-dichlorophenyl)amino]methanediyl]bis(phosphonic acid) (in 100 mM HEPES-KOH buffer, pH 7.75, at 35°C); 0.463 mM for 2-(3,5-di(trifluoromethyl)phenylamino)ethylidenebisphosphonic acid (in 100 mM HEPES-KOH buffer, pH 7.75, at 35°C); 0.488 mM for 2-(2,3-dichlorophenyl)-1-hydroxyethylidenebisphosphonic acid (in 100 mM HEPES-KOH buffer, pH 7.75, at 35°C); 0.488 mM for 2-(4-benzylphenylamino)ethylidenebisphosphonic acid (in 100 mM HEPES-KOH buffer, pH 7.75, at 35°C); 0.547 mM for 3-carbamoylphenylaminomethylenebisphosphonic acid (in 100 mM HEPES-KOH buffer, pH 7.75, at 35°C); 0.684 mM for 5,6,7,8-tetrahydro-2-naphthylaminomethylenebisphosphonic acid (in 100 mM HEPES-KOH buffer, pH 7.75, at 35°C); 0.719 mM for 3,5-difluorophenylaminomethylenebisphosphonic acid (in 100 mM HEPES-KOH buffer, pH 7.75, at 35°C); 0.763 mM for 2-(2,6-dichlorophenylamino)ethylidenebisphosphonic acid (in 100 mM HEPES-KOH buffer, pH 7.75, at 35°C); 0.852 mM for 4-benzylphenylaminomethylenebisphosphonic acid (in 100 mM HEPES-KOH buffer, pH 7.75, at 35°C); 0.97 mM for [[(4-chlorophenyl)amino]methanediyl]bis(phosphonic acid) (in 100 mM HEPES-KOH buffer, pH 7.75, at 35°C); 1.187 mM for 2,3-dichlorophenylhydroxymethylenebisphosphonic acid (in 100 mM HEPES-KOH buffer, pH 7.75, at 35°C); 1.245 mM for [[(3,5-dimethylphenyl)amino]methanediyl]bis(phosphonic acid) (in 100 mM HEPES-KOH buffer, pH 7.75, at 35°C); 1.409 mM for 3,5-dimethylphenylhydroxymethylenebisphosphonic acid (in 100 mM HEPES-KOH buffer, pH 7.75, at 35°C); 1.618 mM for 3-chlorophenylaminomethylenebisphosphonic acid (in 100 mM HEPES-KOH buffer, pH 7.75, at 35°C); 1.639 mM for 2-(2,6-dichlorophenyl)-1-hydroxyethylidenebisphosphonic acid (in 100 mM HEPES-KOH buffer, pH 7.75, at 35°C); 1.887 mM for indan-5-ylaminomethylenebisphosphonic acid (in 100 mM HEPES-KOH buffer, pH 7.75, at 35°C); 1.914 mM for 2-(3,5-dimethylphenyl)-1-hydroxyethylidenebisphosphonic acid (in 100 mM HEPES-KOH buffer, pH 7.75, at 35°C); 2.071 mM for 2-(4-chlorophenyl)-1-hydroxyethylidenebisphosphonic acid (in 100 mM HEPES-KOH buffer, pH 7.75, at 35°C)
Purification: ammonium sulfate precipitation, anion exchange column chromatography, and gel filtration
Names used: DELTA1-pyrroline-5-carboxylate reductase; P5C reductase

Singh, P.; Tiwari, A.; Singh, S.; Asthana, R. Proline biosynthesizing enzymes (glutamate 5-kinase and pyrroline-5-carboxylate reductase) from a model cyanobacterium for desiccation tolerance (2013), Physiol. Mol. Biol. Plants, 19, 521-528.
Organisms: Anabaena sp., Anabaena sp. PCC 7120
Substrates and products: 1-pyrroline-5-carboxylate + NAD(P)H + H+ -> L-proline + NAD(P)+ [Anabaena sp., Anabaena sp. PCC 7120]
Cofactors: NADH [Anabaena sp.]; NADPH [Anabaena sp.]
Subunits: x * 28140, calculated from SDS-PAGE [Anabaena sp.]
Molecular weight: 28140 Da (x * 28140, calculated from SDS-PAGE) [Anabaena sp.]
Cloning: expressed in Escherichia coli BL21(DE3) cells [Anabaena sp.]
Purification: Ni+2-NTA His-Trap resin column chromatography, and gel filtration [Anabaena sp.]
Names used: P5CR [Anabaena sp.]